Regulon: comK regulon
Organism: Bacillus subtilis 168
Source: CoryneRegNet 7
Regulator gene: BSU_10420, competence transcription factor (CTF)

Targets (20):
Operon starting at BSU_33480
  - bdbD (BSU_33480), thiol-disulfide oxidoreductase: experimental (DBTBS), PMID 11744713
Operon starting at BSU_25590
  - comEA (BSU_25590), membrane bound high-affinity DNA-binding receptor: site AAACCATCGTTTCCTAAAACGATGG and GTTTTTTAAAATGCTTTTTTATGCTTTTG, experimental (DBTBS), PMID 2507522, 8196543, 7783616, 9585513
- comK (BSU_10420), competence transcription factor (CTF): site TGAAAGTAAAATCGGTTTATTACTAGTCATTTAGTA and ACCATTAAATATCATTAAAAGATGATTTT, experimental (DBTBS), PMID 8083168, 7783616, 9585513, 11918817
- rapH (BSU_06830), response regulator aspartate phosphatase: site AAAAAACAAATTGACAGGATGAAAAAACAATTTC, experimental (DBTBS), PMID 11948146, 16553878
- recA (BSU_16940), multifunctional SOS repair factor: site GCAAAAATAATATTTTCAGCA and GAAAAAATCCGAATATGCGTT and CCTAAGAAAACATGATTTCTCTGATA and ACATTATGATATTTTGATAGG, experimental (DBTBS), PMID 11555642, 8899710, 1391055
- rok (BSU_14240), repressor of comK: site TGAAAAATAAAACATTTTCAG and GAAAATAAGGAATTTTT, experimental (DBTBS), PMID 11849533
Operon starting at BSU_10640
  - sbcD (BSU_10640), DNA repair exonuclease: experimental (DBTBS), PMID 11948146
- ybdK (BSU_02010), two-component system sensor histidine kinase [YbdJ]: site AAAATTTTCTTTTATTTA and CCTGACAAAGGAACATTTC, experimental (DBTBS), PMID 11948146
Operon starting at BSU_08990
  - yhcH (BSU_09080), putative ABC transporter (ATP-binding protein): experimental (DBTBS), PMID 11948146
  - yhcE (BSU_09050), putative integral inner membrane orphan protein: experimental (DBTBS), PMID 11948146
  - yhcF (BSU_09060), putative transcriptional regulator (GntR family): experimental (DBTBS), PMID 11948146
Operon starting at BSU_33280
  - yvrP (BSU_33280), putative ABC transporter membrane fusion component: site ATATGACTTGATTAAAAATG and TGTATGAAAAAATCCCGGTTT, experimental (DBTBS), PMID 11948146
Operon starting at BSU_10620
  - addB (BSU_10620), ATP-dependent deoxyribonuclease (subunit B): site TGCGGAGATAATCAGCTTTTTATA and ATGTGAAAAGGCCGTTTTTACCAATAG, experimental (DBTBS), PMID 7746142, 9585513
- comC (BSU_28070), membrane prepilin peptidase: site AGAATCAAAAAAAGATTCTGCCGTTTTTTT and TCATGTGTAAAATTGAATATTCCCAATTGG, experimental (DBTBS), PMID 2507522, 8196543, 7783616, 9585513
Operon starting at BSU_35470
  - comFA (BSU_35470), ATP-dependent helicase competence protein: site ATAAGGCCAAATCTCCGTTTTTAGAGCGGA and AGATTTTTTTATATTCTTATTTTAATAGTTG, experimental (DBTBS), PMID 8412657, 7783616, 9585513, 9696775, 11948146
Operon starting at BSU_24730
  - comGA (BSU_24730), membrane associated ATPase of the pilin platform for DNA competence: site TCTTTTTTCTTGCCAGAAAGAATTGGTTTTTCAGCA and ATATAACATCTCACAAAATCACGTTTTCCCTGTTTGAT, experimental (DBTBS), PMID 2507522, 2113920, 8412687, 8016067, 8196543, 7783616, 8878039, 9585513, 11918817
- cspB (BSU_09100), major cold-shock protein, RNA helicase co-factor, RNA co-chaperone: site AAAAAGCTGTTTTGCATAAGCAAAACAGCTTTTT, experimental (DBTBS), PMID 9585513
- degR (BSU_21940), activator of degradative enzymes (aprE, nprE, sacB) production or activity: experimental (DBTBS), PMID 8955341, 9108277
Operon starting at BSU_03430
  - nucA (BSU_03430), endonuclease: site CGTATTTTGCTGAAAACAAATATTTCGATC and CTGCTAAAATTACGATTTCTGCAAT, experimental (DBTBS), PMID 7746143
Operon starting at BSU_10460
  - yhjB (BSU_10450), putative Na+/metabolite cotransporter: site CACTCCAAAAAATGACATGTG and AAAATAAATTTATTTATAATTC, experimental (DBTBS), PMID 11948146
